# Serine/threonine-protein kinase Chk2 (gene CHEK2, UniProt O96017, HMDBP01248, locus 22q11|22q12.1); also called Cds1

Organism: Homo sapiens
EC: 2.7.11.1
Location: Isoform 12:Nucleus
General function: Involved in protein kinase activity
Specific function: Regulates cell cycle checkpoints and apoptosis in response to DNA damage, particularly to DNA double-strand breaks. Inhibits CDC25C phosphatase by phosphorylation on 'Ser-216', preventing the entry into mitosis. May also play a role in meiosis. Regulates the TP53 tumor suppressor through phosphorylation at 'Thr-18' and 'Ser-20'
Domains: Pkinase (PF00069), FHA (PF00498)

## Associated metabolites
Magnesium; Adenosine triphosphate; ADP

## Gene Ontology
Function: protein kinase activity; protein serine/threonine kinase activity; transferase activity; atp binding; adenyl ribonucleotide binding; adenyl nucleotide binding; purine nucleoside binding; nucleoside binding; kinase activity; transferase activity, transferring phosphorus-containing groups; catalytic activity; binding
Process: metabolic process; phosphate metabolic process; phosphorus metabolic process; phosphorylation; protein amino acid phosphorylation; cellular metabolic process

## References
PMID 14702039, PMID 15489334, PMID 10591208, PMID 15461802, PMID 9836640, PMID 9889122, PMID 10097108, PMID 15361853, PMID 15342622, PMID 19164942, PMID 12049740, PMID 10617473, PMID 11461078, PMID 11719428, PMID 12052256, PMID 12454775, PMID 11746983, PMID 12533788, PMID 12610780, PMID 14612911, PMID 15492928, PMID 15535844, PMID 15087378, PMID 15095295, PMID 15239132, PMID 15649950, PMID 15810020, PMID 15818573